A KEGG ortholog group

[Functional classification]
* KEGG Orthology (KO) > Brite Hierarchies > Protein families: signaling and cellular processes > Cytokines and neuropeptides
* Cytokines and neuropeptides > Neuropeptides > Unclassified

The ortholog described above: eclosion hormone
KEGG ortholog K28249
Symbol: EH

[Genes in model organisms]
* Drosophila melanogaster (fruit fly): Eh

[Cross-references]
* GO: 0008031

[References]
* Horodyski FM et al. Isolation, characterization and expression of the eclosion hormone gene of Drosophila melanogaster. Eur J Biochem 215:221-8 (1993) PMID:8344291
* Clark AC et al. Neuroendocrine control of larval ecdysis behavior in Drosophila: complex regulation by partially redundant neuropeptides. J Neurosci 24:4283-92 (2004) doi:10.1523/JNEUROSCI.4938-03.2004
